Wnt signaling pathway in the target list of hsa-miR-181a-5p, based on TarBase 6.0.Notes: hsa-181a-5p is a regulator of Wnt
Hsa-microRNA-181a is a regulator of a number of cancer genes and a biomarker for endometrial carcinoma in patients: a bioinformatic and clinical study and the therapeutic implication. Shuming He, et al. Drug Des Devel Ther. 2015;9:1103-1175. PMC4342183, F2

Wnt signaling pathway in the target list of hsa-miR-181a-5p, based on TarBase 6.0.Notes: hsa-181a-5p is a regulator of Wnt. Three Wnt signaling pathways have been characterized: the canonical Wnt pathway, the noncanonical planar cell polarity pathway, and the noncanonical Wnt/calcium pathway. All three Wnt signaling pathways are activated by the binding of a Wnt-protein ligand to a Frizzled family receptor, which passes the biological signal to the protein Dishevelled inside the cell. The canonical Wnt pathway leads to regulation of gene transcription, the noncanonical planar cell polarity pathway regulates the cytoskeleton that is responsible for the shape of the cell, and the noncanonical Wnt/calcium pathway regulates calcium level inside the cell. Wnt signaling pathways are highly evolutionarily conserved. Wnt signaling has been implicated in the development of breast cancer, EC, and other types of cancer., Changes in CTNNB1 expression, which is the gene that encodes β-catenin, can be measured in, not just breast cancer but also, colorectal cancer, melanoma, prostate cancer, lung cancer, EC, and several other cancer types. Increased expression of Wnt ligand-proteins, such as Wnt 1, Wnt2, and Wnt7A, has been observed in the development of glioblastoma, esophageal cancer, EC, and ovarian cancer. There is clinical and experimental evidence that Wnt/β-catenin pathways are deregulated and play an important role in the initiation, development, growth, and metastasis of EC.– Targets of hsa-miR-181a-5p are marked with a red star.Abbreviation: EC, endometrial cancer.

Possible Homo sapiens genes, matched automatically to the figure's text: NLK, CER1, CTNNB1, SMAD4, SMAD3, APC, BAMBI, SOST, SIAH1, SKP1, RBX1, ROCK2, DAAM1, RHOA
